# KATNA1 (katanin catalytic subunit A1)

Organism: Homo sapiens
Source: PhosphoSitePlus regulatory sites

Modified sites with a known effect (3):
- S42 phosphorylation: QMNKYLYsVKDTYLQ | function: ubiquitination | process: cell cycle regulation | PMID 19287380
- S109 phosphorylation: VPVERRPsPGPRKRQ | function: ubiquitination | process: cell cycle regulation | PMID 19287380
- T133 phosphorylation: HGNRPSTtVRVHRSS | function: ubiquitination | process: cell cycle regulation | PMID 19287380

Protein type: EC 3.6.4.3; Hydrolase; Motility/polarity/chemotaxis
UniProt: O75449
